Relations of Homo sapiens GRK7 in INOH, through Pathway Commons
Pathway Commons derived these pairs by rule from the database's reactions. Any PMIDs belong to those reactions, and may not test the pair. Where INOH names a whole class, such as kinases, every member is listed, tested or not.

GRK7 changes the state of AKT1 [PMID 13678960, 15996891, 16303314]; AKT2 [PMID 13678960, 15996891, 16303314]; AKT3 [PMID 13678960, 15996891, 16303314].
GRK7 controls phosphorylation of AKT1 [PMID 15996891, 16303314]; AKT2 [PMID 15996891, 16303314]; AKT3 [PMID 15996891, 16303314].